Reactions of EC class 6.3 outside named pathways (BKMS-react)

1. (indol-3-yl)acetate + glycine + ATP = H+ + (indol-3-yl)acetyl-glycine + AMP + diphosphate
   enzyme:  (EC 6.3)
   note: IAA-amino acid conjugates studied in Arabidopsis thaliana are formed through the action of GH3 family members that catalyze this reaction |CITS: [15659623]|. IAA-Gly has not been reported in Arabidopsis thaliana yet, but, this compound can be detected in wheat fed exogenous IAA |CITS: [MARTENS94]|. ; natural substrates
   ids: MetaCyc RXN-10429
2. (indol-3-yl)acetate + L-isoleucine + ATP = H+ + (indol-3-yl)acetyl-L-isoleucine + AMP + diphosphate
   enzyme:  (EC 6.3)
   note: IAA-Ile has not been detected in Arabidopsis thaliana, but, this compound can be produced in vitro by Arabidopsis GH3 enzymes using IAA and Ile |CITS: [15659623]|.; natural substrates
   ids: MetaCyc RXN-10430
3. (indol-3-yl)acetate + L-methionine + ATP = H+ + (indol-3-yl)acetyl-L-methionine + AMP + diphosphate
   enzyme:  (EC 6.3)
   note: IAA-Met has not be detected in Arabidopsis thaliana, but GH3 enzymes from that plant species can catalyze this reaction in vitro in the presence of IAA and Met |CITS: [15659623]|.; natural substrates
   ids: MetaCyc RXN-10431
4. (indol-3-yl)acetate + L-tyrosine + ATP = H+ + (indol-3-yl)acetyl-L-tyrosine + AMP + diphosphate
   enzyme:  (EC 6.3)
   note: This compound has not been detected in plants to date but in can be synthesized in vitro using Arabidopis GH3 enzymes in the presence of IAA and Tyr |CITS: [15659623]| and it can also be cleaved by Arabidopsis IAA-amido hydrolases |CITS: [11923288]|.; natural substrates
   ids: MetaCyc RXN-10432
5. (indol-3-yl)acetate + L-tryptophan + ATP = H+ + (indol-3-yl)acetyl-L-tryptophan + AMP + diphosphate
   enzyme:  (EC 6.3)
   note: This compound has not been detected in plants to date but in can be synthesized in vitro using Arabidopis GH3 enzymes in the presence of IAA and Trp |CITS: [15659623]|.; natural substrates
   ids: MetaCyc RXN-10433
6. (indol-3-yl)acetate + L-proline + ATP = H+ + (indol-3-yl)acetyl-L-proline + AMP + diphosphate
   enzyme:  (EC 6.3)
   note: IAA-Pro has not been detected in Arabidopsis thaliana plants to date but in can be synthesized in vitro using Arabidopis GH3 enzymes in the presence of IAA and Pro |CITS: [15659623]|.; natural substrates
   ids: MetaCyc RXN-10434
7. 4-aminobenzoate + L-glutamate + ATP = H+ + N-(4-aminobenzoyl)-L-glutamate + AMP + diphosphate
   enzyme:  (EC 6.3)
   note: natural substrates
   ids: MetaCyc RXN-10884
8. vanillate + L-glutamate + ATP = H+ + N-vanillate-L-glutamate + AMP + diphosphate
   enzyme:  (EC 6.3)
   note: natural substrates
   ids: MetaCyc RXN-10885
9. benzoate + L-glutamate + ATP = H+ + N-benzoyl-L-glutamate + AMP + diphosphate
   enzyme:  (EC 6.3)
   note: natural substrates
   ids: MetaCyc RXN-10886
10. 4-hydroxybenzoate + L-glutamate + ATP = H+ + N-(4-hydroxybenzoyl)-L-glutamate + AMP + diphosphate
   enzyme:  (EC 6.3)
   note: natural substrates
   ids: MetaCyc RXN-10887